Coronavirus disease and the cardiovascular system: a narrative review of the mechanisms of injury and management implications
Coronavirus disease and the cardiovascular system: a narrative review of the mechanisms of injury and management implications. Maria Vega Brizneda, et al. Cardiovasc Diagn Ther. 2021 Jun;11(3):939-953. PMC8261751, F2

Diagram illustrating the angiotensin-converting enzyme 2 (ACE2) pathway, which is important for the pathogenesis of COVID-19. ACE, angiotensin-converting enzyme; ACE2, angiotensin-converting enzyme 2; Ang 1-9, angiotensin 1-9; AT1R, angiotensin II type 1 receptor; AT2R, angiotensin II type 2 receptor.

Possible Homo sapiens genes, matched automatically to the figure's text: ACE2, ACE, AR
